# class b2 adhesion adhesion adgrc
Organism: Homo sapiens
Source: GPCRdb, functional category of intercellular communication
Parent category: receptor

Members (3):
- CELSR1, CELSR2, CELSR3